Caption: Proposed metabolic pathway of naringenin by colonic microbiota. Detected metabolites are in black, non-detected metabolites are in grey.
Paper: Fermentation Extract of Naringenin Increases the Expression of Estrogenic Receptor β and Modulates Genes Related to the p53 Signalling Pathway, miR-200c and miR-141 in Human Colon Cancer Cells Exposed to BPA. Sara Julietta Lozano-Herrera, et al. Molecules. 2022 Oct;27(19):6588. PMC9572342, F1
Pathway figure: Fermentation Extract of Naringenin Increases the Expression of Estrogenic Receptor B and Modulates Genes Related to the p53 Signalling Pathway, miR-200c and miR-141 in Human Colon Cancer Cells Exposed to BPA
